MAPKAP1 (mitogen-activated protein kinase associated protein 1)
Signalling relations curated in SPIKE. Organism: Homo sapiens.

- Member of: mTORC2 (complex)
- Interacts with: YWHAG (Y2H) [PMID 17145710]; CDC42EP1 (IP) [PMID 16189514]; SFN [PMID 15778465]